A compound

[Properties]
* Formula: C7H10N2O2S
* Exact mass: 186.0463
* Mol weight: 186.23

This compound is Mafenide.
KEGG compound C07106

[Comment]
* Same as: D02351

[Cross-references]
* CAS: 138-39-6
* PubChem: 9317
* PDB-CCD: 6LH[PDBj]
* NIKKAJI: J812E
